Curated chemical-gene interactions, Comparative Toxicogenomics Database
Organism: Mesocricetus auratus

Interactions in context:
- [the compound co-treated with Sodium] results in increased secretion of INS1 protein (PMID 16837018)
- triphenyltin chloride inhibits the reaction [[the compound co-treated with Sodium] results in increased secretion of INS1 protein] (PMID 16837018)

Compound: 8-(4-chloro-phenylthio)-2'-O-methyladenosine-3'-5'-cyclic monophosphate (MeSH C473217)
